Reaction: S-adenosyl-L-homocysteine (MNXM1102167) + 3',4',5'-O-trimethylmyricetin (MNXM114344) + 2 H(+) (MNXM1) = S-adenosyl-L-methionine (MNXM1363767) + 3',4'-dimethylmyricetin (MNXM62751)
Mass and charge balanced.
Compounds:
- S-adenosyl-L-homocysteine (MNXM1102167; chebi:57856), C14H20N6O5S, charge 0, SMILES NC1=NC=NC2=C1N=CN2[C@@H]1O[C@H](CSCC[C@H]([NH3+])C(=O)[O-])[C@@H](O)[C@H]1O
- 3',4',5'-O-trimethylmyricetin (MNXM114344; chebi:194070), C18H14O8, charge -2, SMILES COC1=CC(C2=C([O-])C(=O)C3=C(C=C([O-])C=C3O)O2)=CC(OC)=C1OC
- H(+) (MNXM1; mnx:PROTON), H, charge 1, SMILES [H+]
- S-adenosyl-L-methionine (MNXM1363767; chebi:59789), C15H23N6O5S, charge 1, SMILES C[S+](CC[C@H]([NH3+])C(=O)[O-])C[C@H]1O[C@@H](N2C=NC3=C2N=CN=C3N)[C@H](O)[C@@H]1O
- 3',4'-dimethylmyricetin (MNXM62751; metacycM:CPD-14935), C17H13O8, charge -1, SMILES COC1=CC(C2=C([O-])C(=O)C3=C(C=C(O)C=C3O)O2)=CC(O)=C1OC

The same reaction in each source database:
- MetaCyc: S-adenosyl-L-methionine + 3',4'-dimethylmyricetin => 3',4',5'-trimethylmyricetin + S-adenosyl-L-homocysteine
- ModelSEED: S-Adenosyl-L-methionine + 3',4'-dimethylmyricetin = S-Adenosyl-homocysteine + H+ + 3',4',5'-trimethylmyricetin

Names: 3',4'-dimethylmyricetin 5'-O-methyltransferase
EC numbers: 2.1.1
Source identifiers: MetaCyc RXN-13915, ModelSEED rxn41437
MetaNetX MNXR118405
